Pathway figure: Host Metabolic Reprogramming During Brucella Infection
Paper: Metabolic map of Brucellosis: From acute and chronic phase adaptation to targeted nanodrug design. Lan Yu, et al. Mater Today Bio. 2026 Feb;36(NA). PMC12809129, F1

Caption: Host Metabolic Reprogramming During Brucella Infection. Clinical patients with acute brucellosis exhibit fatigue, myalgia, and persistent fever, accompanied by host inflammatory and immune activation. Plasma metabolomics reveal widespread alterations across multiple pathways (left panel). In mice, metabolite profiles differ between early (3 days) and later (7 days) infection stages (bottom right panel)
